Reaction: H(+) (MNXM1) + 10,11-dihydro-12-oxo-LTB4 (MNXM33026) + NADPH (MNXM738702) = 6,7-dihydro-12-epi-LTB4 (MNXM38446) + NADP(+) (MNXM5)
Mass and charge balanced.
Compounds:
- H(+) (MNXM1; mnx:PROTON), H, charge 1, SMILES [H+]
- 10,11-dihydro-12-oxo-LTB4 (MNXM33026; chebi:175292), C20H32O4, charge 0, SMILES CCCCC/C=C\CC(=O)CC/C=C/C=C\[C@H](O)CCCC(=O)O
- NADPH (MNXM738702; chebi:57783), C21H26N7O17P3, charge -4, SMILES NC(=O)C1=CN([C@@H]2O[C@H](COP(=O)([O-])OP(=O)([O-])OC[C@H]3O[C@@H](N4C=NC5=C4N=CN=C5N)[C@H](OP(=O)([O-])[O-])[C@@H]3O)[C@@H](O)[C@H]2O)C=CC1
- 6,7-dihydro-12-epi-LTB4 (MNXM38446; chebi:187440), C20H34O4, charge 0, SMILES CCCCC/C=C\C[C@@H](O)/C=C/C=C/CC[C@H](O)CCCC(=O)O
- NADP(+) (MNXM5; chebi:58349), C21H25N7O17P3, charge -3, SMILES NC(=O)C1=CC=C[N+]([C@@H]2O[C@H](COP(=O)([O-])OP(=O)([O-])OC[C@H]3O[C@@H](N4C=NC5=C4N=CN=C5N)[C@H](OP(=O)([O-])[O-])[C@@H]3O)[C@@H](O)[C@H]2O)=C1

The same reaction in each source database:
- BiGG: H+ + Nicotinamide adenine dinucleotide phosphate - reduced + 10,11-dihydro-12-oxo-LTB4 = Nicotinamide adenine dinucleotide phosphate + 10,11-dihydro-12-epi-leukotriene B4
- BiGG: Nicotinamide adenine dinucleotide phosphate + 10,11-dihydro-12-epi-leukotriene B4 = H+ + Nicotinamide adenine dinucleotide phosphate - reduced + 10,11-dihydro-12-oxo-LTB4

Names: Carbonyl Reductase (NADPH)

Source identifiers: BiGG HMR_1280, BiGG RE3432M, BiGG RE3432X
MetaNetX MNXR103901
